# FMN regulon

Organism: Marinomonas sp. MWYL1
Source: RegPrecise 3
Regulator type: RNA regulatory element
Size: 2 genes in 2 operons
Method: comparative genomics reconstruction; positions are relative to the first gene's start codon

Regulated operons:
- emrE. Element: TCGAACTTCGGGGCG... at -295 (score 106.5). Genes: emrE (Mmwyl1_0168): Multidrug resistance efflux transporter EmrE.
- ribH. Element: ACTTCGTTCTCGGGG... at -284 (score 121.1). Genes: ribH (Mmwyl1_1372): 6,7-dimethyl-8-ribityllumazine synthase (EC 2.5.1.9).

Biological process: Riboflavin biosynthesis
Effector: Flavin mononucleotide
Regulator family: RF00050
Regulog: FMN - Oceanospirillales/Alteromonadales
